1500009C09Rik: innate immunity interactions
Curated in InnateDB. Organism: Mus musculus.

Stat4 interacts with 1500009C09Rik (transcriptional regulation; 1500009C09Rik dna). chromatin immunoprecipitation array, CD4-positive helper T cell, PMID 19710469